Euscaphic acid
KEGG compound C17890

Properties:
Formula: C30H48O5
Exact mass: 488.3502
Mol weight: 488.70

Classification:
Phytochemical compounds > Terpenoids > Triterpenoids (C30) > Ursanes

Cross-references:
CAS: 53155-25-2
PubChem: 103061384
KNApSAcK: C00019491
